EC 3.4.22.61: caspase-8 (BRENDA) (part 5 of 9)
Reaction: strict requirement for Asp at position P1 and has a preferred cleavage sequence of (Leu/Asp/Val)-Glu-Thr-Asp-/-(Gly/Ser/Ala)

Inhibitors (-) (continued):
- IETD-fmk; Homo sapiens [Afshar 2006]
- Ile-Glu-Thr-Asp-[O-methyl]-fluoromethylketone; Homo sapiens [Calenic 2010]
- N-acetyl-IETD-aldehyde; Homo sapiens [Ahmad 2014]
- N-benzyloxycarbonyl-VAD-fluoromethyl ketone (a general caspase inhibitor); Homo sapiens [Delloye-Bourgeois 2009]
- N-benzyloxycarbonyl-VAD-fluoromethylketone (an irreversible caspase inhibitor); Homo sapiens [Wang 2010]
- N-benzyloxycarbonyl-Val-Ala-Asp-fluoromethyl ketone; Homo sapiens [Bidle 2010]
- N-carbobenzyloxy-IETD-fluoromethyl ketone (a caspase-8 imhibitor, reduces the apoptotic rate in LAMA84 cells by about 50%, and prevents pro-caspase-8 cleavage); Mus musculus [Calafat 2009]
- N-carbobenzyloxy-IETD-fluoromethyl ketone (a caspase-8 inhibitor, inhibition of caspase-8 activation in lung carcinoma cells); Homo sapiens [Abe 2009]
- N-carbobenzyloxy-IETD-fluoromethyl ketone (a caspase-8-specific inhibitor); Homo sapiens [Alam 2009]
- N-carbobenzyloxy-IETD-fluoromethyl ketone (a caspase-8-specific inhibitor, that efficiently reduces rhein-induced apoptosis by 77% at 0.01 mM resulting in 17% apoptotic cells); Homo sapiens [Heo 2009]
- N-carbobenzyloxy-IETD-fluoromethyl ketone (a specific caspase-8 inhibitor); Homo sapiens [Artwohl 2009]
- N-carbobenzyloxy-IETD-fluoromethyl ketone (effects on the activation of caspase-8 through cell infection with Leptospira interrogans); Homo sapiens, Mus musculus [Jin 2009]
- N-carbobenzyloxy-Ile-Glu(OMe)-Thr-Asp(OMe) fluoromethyl ketone caspase-8 inhibition inhibits apoptosis; Mus musculus [Cardenas 2009]
- N-carbobenzyloxy-VAD-fluoromethyl ketone; Homo sapiens [Inoue 2009]
- N-carbobenzyloxy-VAD-fluoromethyl ketone (a general caspase inhibitor); Mus musculus, Homo sapiens [Jen 2009, Alam 2009]
- N-carbobenzyloxy-VAD-fluoromethyl ketone (a general caspase inhibitor, that effectively blocks FasL-induced cleavage of caspase-8 and completely prevents FasL-induced degradation of Grx1); Homo sapiens [Anathy 2009]
- N-carbobenzyloxy-VAD-fluoromethyl ketone (a pan-caspase inhibitor); Homo sapiens [Artwohl 2009]
- N-carbobenzyloxy-VAD-fluoromethyl ketone (the pan-caspase inhibitor prevents the sensitizing effects of lithium and SB-415286); Homo sapiens [Beurel 2009]
- p35 (p35 protein from baculovirus inhibits in the active site through a covalent thioester linkage to p35. The p35 protein undergoes dramatic conformational changes on cleavage by the caspase. The repositioning of the amino terminus of p35 into the active site of the caspase eliminates solvent accessibility of the catalytic dyad); Homo sapiens [Xu 2001]
- Q-VD-OPH (pan-caspase inhibitor); Homo sapiens [Guicciardi 2011]
- QVD-OPh; Mus musculus [Dohrman 2005]
- tert-butyloxycarbonyl-IETD-aldehyde; Homo sapiens [Blanchard 2000]
- triptolide (a diterpenoid triepoxide derived from the herb Tripterygium wilfordii that is used as a natural medicine in China, activates caspase-8 4-6fold in pituitary adenoma cancer cells within 2 days, overview); Homo sapiens [Chen 2009d]
- viral FLIP; Mus musculus [Silva 2005]
- Z-EVD-chloromethylketone; Homo sapiens, Mus musculus [van Raam 2012]
- Z-IETD; Homo sapiens [Su 2006]
- Z-IETD (caspase-8-specific inhibitor); Homo sapiens [Oral 2012]
- Z-IETD-fluoromethyl ketone; Rattus norvegicus [Zhu 2006]
- Z-IETD-fluoromethylketone; Homo sapiens [Akagi 2011]
- Z-IETD-fluoromethylketone (a strong caspase-8 specific inhibitor, moderate inhibitory role of Z-IETD-fluoromethylketone on the H2O2-induced cell number decrease); Homo sapiens [Wu 2011]
- Z-IETD-fluoromethylketone (caspase 8 inhibitor); Homo sapiens [Guicciardi 2011]
- Z-VAD (pan-caspase inhibitor); Homo sapiens [Oral 2012]
- Z-VAD-fluoromethylketone; Homo sapiens, Mus musculus [Akagi 2011, O'Donnell 2011]
- Z-VAD-fluoromethylketone (i.e. benzyloxycarbonyl-Val-Ala-Asp-fluoromethylketone); Mus musculus [Pop 2011]
- Z-Val-Ala-Asp(OCH3)-fluoromethylketone; Mus musculus [Dohrman 2005]

Ki:
- inhibition kinetics, first-order inhibition kinetics, and two-step irreversible inhibition mechanism; Homo sapiens [Wang 2010]
- 0.00000092 mM for acetyl-DEVD-aldehyde (pH 7.5, 25°C); Homo sapiens [Garcia-Calvo 1998]
- 0.000001 mM for tert-butyloxycarbonyl-IETD-aldehyde; Homo sapiens [Blanchard 2000]
- 0.00000105 mM for acetyl-IETD-aldehyde (pH 7.5, 25°C); Homo sapiens [Garcia-Calvo 1998]
- 0.0000016 mM for acetyl-AEVD-aldehyde (pH 7.5, 25°C); Homo sapiens [Garcia-Calvo 1998]
- 0.000002 mM for benzyloxycarbonyl-DEVD-aldehyde; Homo sapiens [Blanchard 2000]
- 0.0000211 mM for acetyl-WEHD-aldehyde (pH 7.5, 25°C); Homo sapiens [Garcia-Calvo 1998]
- 0.000352 mM for acetyl-YVAD-aldehyde (pH 7.5, 25°C); Homo sapiens [Garcia-Calvo 1998]

IC50:
- 0.00005 mM for acetyl-IETD-aldehyde (IC50: 50 nM, covalently modifies the active site C360); Homo sapiens [Watt 1999]
- 0.00033 mM for 4-[5-([(3S)-1-[(2,6-dichlorobenzoyl)oxy]-2,5-dioxohexan-3-yl]carbamoyl)-1,3-dioxo-8-(thiophen-2-yl)-5,8-dihydro-1H-[1,2,4]triazolo[1,2-a]pyridazin-2(3H)-yl]butanoic acid (pH 7.2, 25°C); Homo sapiens [Wang 2010]
- 0.00045 mM for N-benzyloxycarbonyl-VAD-fluoromethylketone (pH 7.2, 25°C); Homo sapiens [Wang 2010]
- 0.00132 mM for (3S)-3-([[2-(3-carboxypropyl)-8-(2-[[(4-chlorophenyl)acetyl]amino]ethyl)-1,3-dioxo-2,3,5,8-tetrahydro-1H-[1,2,4]triazolo[1,2-a]pyridazin-5-yl]carbonyl]amino)-5-[(2,6-dichlorobenzoyl)oxy]-4-oxopentanoic acid (pH 7.2, 25°C); Homo sapiens [Wang 2010]
- 0.00152 mM for (3S)-3-([[2-(3-carboxypropyl)-1,3-dioxo-8-[2-[(thiophen-2-ylacetyl)amino]ethyl]-2,3,5,8-tetrahydro-1H-[1,2,4]triazolo[1,2-a]pyridazin-5-yl]carbonyl]amino)-5-[(2,6-dichlorobenzoyl)oxy]-4-oxopentanoic acid (pH 7.2, 25°C); Homo sapiens [Wang 2010]
- 0.0031 mM for (3S)-3-([[2-(3-carboxypropyl)-1,3-dioxo-8-(pyridin-3-yl)-2,3,5,8-tetrahydro-1H-[1,2,4]triazolo[1,2-a]pyridazin-5-yl]carbonyl]amino)-5-[(2,6-dichlorobenzoyl)oxy]-4-oxopentanoic acid (pH 7.2, 25°C); Homo sapiens [Wang 2010]
- 0.00354 mM for (3S)-3-([[2-(3-carboxypropyl)-1,3-dioxo-8-(2-phenylethyl)-2,3,5,8-tetrahydro-1H-[1,2,4]triazolo[1,2-a]pyridazin-5-yl]carbonyl]amino)-5-[(2,6-dichlorobenzoyl)oxy]-4-oxopentanoic acid (pH 7.2, 25°C); Homo sapiens [Wang 2010]
- 0.00357 mM for (3S)-3-([[2-[2-[(cyclohexylcarbonyl)amino]ethyl]-7-(cyclohexylmethyl)-1,3-dioxo-2,3,5,8-tetrahydro-1H-[1,2,4]triazolo[1,2-a]pyridazin-5-yl]carbonyl]amino)-5-[(2,6-dichlorobenzoyl)oxy]-4-oxopentanoic acid (pH 7.2, 25°C); Homo sapiens [Wang 2010]
- 0.00363 mM for (3S)-5-[(2,6-dichlorobenzoyl)oxy]-3-[([1,3-dioxo-2-[2-(1H-tetrazol-5-yl)ethyl]-2,3,5,7,8,9,10,10a-octahydro-1H-[1,2,4]triazolo[1,2-a]cinnolin-5-yl]carbonyl)amino]-4-oxopentanoic acid (pH 7.2, 25°C); Homo sapiens [Wang 2010]
- 0.00644 mM for (3S)-3-([[2-[2-[(1H-benzimidazol-6-ylcarbonyl)amino]ethyl]-7-(cyclohexylmethyl)-1,3-dioxo-2,3,5,8-tetrahydro-1H-[1,2,4]triazolo[1,2-a]pyridazin-5-yl]carbonyl]amino)-5-[(2,6-dichlorobenzoyl)oxy]-4-oxopentanoic acid (pH 7.2, 25°C); Homo sapiens [Wang 2010]
- 0.00927 mM for (3S)-3-[[(2-[4-carboxy-2-[(phenylacetyl)amino]butyl]-1,3-dioxo-2,3,5,7,8,9,10,10a-octahydro-1H-[1,2,4]triazolo[1,2-a]cinnolin-5-yl)carbonyl]amino]-5-[(2,6-dichlorobenzoyl)oxy]-4-oxopentanoic acid (pH 7.2, 25°C); Homo sapiens [Wang 2010]

KM:
- stopped-flow and steady-state kinetics; Homo sapiens [Wang 2010]
- 0.004 mM for acetyl-DEVD-7-amido-4-methylcoumarin (pH 7.0); Homo sapiens [Garcia-Calvo 1999]
- 0.0045 mM for Ac-IETD-4-methylcoumarin 7-amide (pH 7.2, 25°C); Homo sapiens [Wang 2010]
- 0.007 mM for acetyl-DEVD-7-amido-4-methylcoumarin (pH 7.5); Homo sapiens [Garcia-Calvo 1999]
- 0.0206 mM for acetyl-IETD-7-amido-4-fluoromethylcoumarin (cleaved caspase-8, 37°C, pH 7.4, in the presence of 0.7 M sodium citrate); Homo sapiens [Boatright 2004]
- 0.0293 mM for acetyl-IETD-7-amido-4-fluoromethylcoumarin (non-cleavable caspase-8 + 0.001 mM FLIP D297A, 37°C, pH 7.4, in the presence of 0.7 M sodium citrate); Homo sapiens [Boatright 2004]
- 0.0313 mM for acetyl-IETD-7-amido-4-fluoromethylcoumarin (non-cleavable caspase-8 + 0.001 mM FLIP, 37°C, pH 7.4, in the presence of 0.7 M sodium citrate); Homo sapiens [Boatright 2004]
- 0.0552 mM for acetyl-IETD-7-amido-4-fluoromethylcoumarin (cleaved caspase-8, 37°C, pH 7.4); Homo sapiens [Boatright 2004]
- 0.066 mM for acetyl-IETD-4-nitroanilide (pH 7.5, 37°C); Homo sapiens [Watt 1999]

kcat:
- 0.37 s-1 for acetyl-DEVD-7-amido-4-methylcoumarin (pH 7.0 or pH 7.5); Homo sapiens [Garcia-Calvo 1999]
- 0.65 s-1 for acetyl-IETD-7-amido-4-fluoromethylcoumarin (cleaved caspase-8, 37°C, pH 7.4); Homo sapiens [Boatright 2004]
- 0.78 s-1 for acetyl-IETD-7-amido-4-fluoromethylcoumarin (non-cleavable caspase-8 + 0.001 mM FLIP D297A, 37°C, pH 7.4, in the presence of 0.7 M sodium citrate); Homo sapiens [Boatright 2004]
- 0.98 s-1 for acetyl-IETD-7-amido-4-fluoromethylcoumarin (non-cleavable caspase-8 + 0.001 mM FLIP, 37°C, pH 7.4, in the presence of 0.7 M sodium citrate); Homo sapiens [Boatright 2004]
- 1.25 s-1 for acetyl-IETD-7-amido-4-fluoromethylcoumarin (cleaved caspase-8, 37°C, pH 7.4, in the presence of 0.7 M sodium citrate); Homo sapiens [Boatright 2004]

Function:
- FLIPL, a catalytically defective caspase-8 paralog, can interact with caspase-8 to activate its catalytic function. The caspase-8/FLIPL heterodimer has a restricted substrate repertoire and does not induce apoptosis. Caspase-8 heterodimerized with FLIPL prevents the receptor interacting kinases RIPK1 and -3 from executing the form of cell death known as necroptosis; Mus musculus, Homo sapiens [van Raam 2012]
- active caspase-8 colocalizes with internalized TNF-R1 receptosomes; Homo sapiens [Edelmann 2011]
- following caspase-8 recruitment to the DISC, the E3 ligase cullin-3 is able to ubiquitinate caspase-8 which in turn recruits the ubiquitin-binding protein p62, caspase-8 polyubiquitination by cullin-3 and its subsequent p62-dependent aggregation stabilises active caspase-8 and thereby positively regulates apoptosis. The caspase-8/cullin-3/p62 complex is translocates to the cytosol from where it induces apoptosis in a p62-dependent manner; Homo sapiens [Kantari 2011]
- evolution (caspase-3 is an executioner caspase); Homo sapiens [Wang 2010]
- evolution (initiator and executioner caspases, the pro-apoptotic members of the caspase family are subdivided in the initiators of apoptosis and the executioners of apoptosis. Caspase-18 and the ancestor of -8 and -10 called caspase-810 in this schematic are still found in fishes. Later on in evolution, caspase-8 and -10 branched off from caspase-810); Mus musculus [van Raam 2012]
- evolution (initiator and executioner caspases, the pro-apoptotic members of the caspase family are subdivided in the initiators of apoptosis, i.e. caspases-8, -9 and -10 in humans, and the executioners of apoptosis, caspase-3, -6 and -7, phylogenetic tree of all the human caspases, overview. The initiators have a relatively large N-terminal dimerization domain, either a death effector domain, caspases-8 and -10, or a structurally related caspase recruitment domain, caspase-9. Caspase-18 and the ancestor of -8 and -10 called caspase-810 in this schematic are still found in fishes. Later on in evolution, caspase-8 and -10 branched off from caspase-810); Homo sapiens [van Raam 2012]
- malfunction (caspase 8 knockdown stabilizes both cellular inhibitor of apoptosis 1, cIAP-1, and X-linked IAP, XIAP); Homo sapiens [Guicciardi 2011]
- malfunction (caspase-8 inhibition decreases biofilm cell survival); Pichia kudriavzevii, Candida albicans, Candida parapsilosis [Al-Dhaheri 2010]
- malfunction (caspase-8 is coupled with the regulation of various neurodegenerative disorders including Alzheimer's disease, Parkinson's disease, Huntington's disease and dentatorubral pallidoluysian atrophy); Homo sapiens [Ahmad 2014]
- malfunction (cells lacking in caspase-8 show reduced adhesion to fibronectin with concomitant reduction in adhesion-induced ERK 1/2 activation, these effects can be restored upon reexpression of either the wild-type or catalytically inactive point mutant protein, implying caspase-8 is involved to promote cell adhesion and adhesion-induced ERK 1/2 activation independently of its catalytical activity); Homo sapiens [Zhao 2010]
- malfunction (depletion of caspase-8 decreases endogenous amyloid beta-protein production); Homo sapiens [Chae 2010]
- malfunction (developmental abnormalities of caspase-8-deficient mice); Mus musculus [Pop 2011]
- malfunction (failure to express caspase-8 has no effect on the life-span of dendritic cells but instead leads to an enhanced intrinsic activation and subsequently more mature and autoreactive lymphocytes. Mice with conditional deletion of caspase-8 in DCs develop a chronic systemic autoimmune disease); Mus musculus [Cuda 2014]
- malfunction (in p62-deficient cancer cells caspase-8 activity and apoptosis are diminished, yet not abrogated); Homo sapiens [Kantari 2011]
- malfunction (loss of caspase 8 prevents CYLD degradation, resulting in necrotic death. Mutation of the caspase 8 processing site on the substrate converts a pro-survival response to necrotic death without the need for caspase 8 inhibition); Mus musculus, Homo sapiens [O'Donnell 2011]
- malfunction (mice deficient in caspase-8 in basal epidermal keratinocytes suffer from chronic skin inflammation, as an apparent consequence of IRF3 hyper-activation. Catalytically active caspase-8 is required to rescue the lymphocyte development in caspase-8 deficient mice. The developmental phenotype observed in the caspase-8 knockout mouse is shared with both the FLIPL knockout and the FADD knockout); Mus musculus [van Raam 2012]
- malfunction (no change in A-SMase activity in caspase-8-deficient cells. Retransfection of caspase-8-deficient Jurkat cells with an expression plasmid for caspase-8 restores the ability of the transfected cells to respond to TNF stimulation by increased A-SMase activity. Caspase-8-deficient Jurkat cells are almost completely resistant to TNF/CHX treatment); Homo sapiens [Edelmann 2011]
- malfunction (proliferative defects of caspase 8-deficient T cells and B cells. Caspase-8 deficiency causes programmed necrotic cell death); Homo sapiens [Oberst 2011]
- malfunction (silencing of caspase 8 gene is a key factor controlling the outcome of neonatal astrocytes upon Fas engagement, restoration of caspase 8 expression triggers apoptotic cell death in primary neonatal astrocytes); Rattus norvegicus [Barca 2010]
- metabolism (activation of caspase 8 is upstream of caspase 3 activation); Homo sapiens [Wu 2011]
- metabolism (caspase-8 and Bid are the known procurers of the death signal leading from death receptor stimulation to permeabilisation of the outer mitochondrial membrane in the apoptotic pathway, regulation of caspase-8 and Bid function and activation, overview); Homo sapiens [Kantari 2011]
- metabolism (caspase-8 of the extrinsic pathway is able to activate upstream mediators of the intrinsic apoptotic pathway); Homo sapiens [Bai 2010b]
- metabolism (mathematical modeling of CD95 DISC-mediated MAPK activation and apoptosis, overview. Quantitative dynamics of DED proteins, procaspase-8, and c-FLIP, which lead to caspase-8 activation and induction of apoptotic and non-apoptotic signaling pathways); Homo sapiens [Kober 2011]
- metabolism (recruitment of caspase 8 and FLIP to a RIPK1-containing complex determines cell fate, overview); Homo sapiens [Oberst 2011]
- metabolism (the interaction of phosphorylated caspase-8 with regulatory subunit, p85alpha, of phosphatidylinositol-3-OH kinase enhances Rac activation to promote cell migration, requiring Tyr380 and phosphorylation by c-src); Homo sapiens [Zhao 2010]
- metabolism model of caspase 8 activation. Upon apoptosis induction triggered by interaction of the death ligand to the trimeric death receptor, adaptor FADD (Fas-associated protein with death domain ) is recruited to the death receptor via a death domain DD-DD interaction. FADD recruited at cell surface can recruit caspase-8 via a DED-DED interaction, leading to procaspase-8 proximity to meet another procaspase-8. Closely located FL motif on DED2 causes domain swapping and dimerization of procaspase-8. The dimerization via tandem DED domain swapping causes the proximity-mediated self-activation of caspase-8; Homo sapiens [Park 2019]
- physiological function (DISC-activated caspase-8 and -10 trigger a caspase cascade by cleavage of caspase-3. Caspase-8 and Bid are the known procurers of the death signal leading from death receptor stimulation to permeabilisation of the outer mitochondrial membrane in the apoptotic pathway, regulation of caspase-8 and Bid function and activation, overview. In type II cells activation of the mitochondrial arm of the apoptosis pathway is required for the induction of apoptosis following a death receptor stimulus. The bridging element between the two arms of the apoptosis pathway is the caspase-8-mediated cleavage of the pro-apoptotic Bcl-2 family member Bid. The anionic mitochondria-specific phospho-lipid cardiolipin acts as a mitochondria-associated platform that is actually required for caspase-8 translocation, oligomerisation and activation after CD95 stimulation, and hence CD95-induced death in type II cells. In type I cells caspase-8 activation at the DISC is very efficient, resulting in direct activation of caspase-3 and the caspase cascade); Homo sapiens [Kantari 2011]
- physiological function (FADD-dependent formation of heterodimers between caspase-8 and FLIPL mediates the developmental role of caspase-8. The catalytic domain of caspase-8 is crucial for its activity in the context of activation by homodimerization. Mechanism of caspase-8 functional divergence in apoptotic and non-apoptotic pathways, overview); Mus musculus [Pop 2011]
- physiological function (NPI-0052 plus lenalidomide-triggered apoptosis is primarily dependent on caspase-8 signaling); Homo sapiens [Chauhan 2010]
- physiological function (Tumor necrosis factorrelated apoptosis-inducing ligand, TRAIL, induces degradation of cellular inhibitor of apoptosis 1, cIAP-1, requiring caspase 8 activity, for, at least in part, direct cleavage of cIAP-1 by caspase 8. Cellular depletion of cIAP-1 enhances the efficiency of TRAIL-mediated apoptosis. cIAP-1 and cIAP-2 are responsible for Lys-63 polyubiquitination of RIP1 in cancer cells, which, in turn, results in activation of NF-kappaBmediated survival signals); Homo sapiens [Guicciardi 2011]
- physiological function (activation of caspase 8 is involved in Fas-induced apoptosis in neonatal astrocytes); Rattus norvegicus [Barca 2010]
- physiological function (apoptosis is mediated with caspase-8 activation); Canis lupus familiaris [Chen 2010b]
- physiological function (caspase 8 can initiate apoptosis in response to cell surface receptor activation, but it is also required for embryonic development and immune cell proliferation, defined by suppression of receptor-interacting protein kinase 3, a kinase that triggers an alternative form of cell death called programmed necrosis. The extrinsic apoptosis, is mediated by a group of receptors of the tumour necrosis factor, TNF, superfamily called the death receptors. Caspase 8 is further implicated in cell motility, metastasis, and suppression of inflammation. The non-apoptotic roles of FADD and caspase 8 are involved the suppression of RIPK3-dependent programmed necrosis, the caspase 8FLIP heterodimer is implicated in carrying out the suppression of RIPK3 signalling. Mechanism of caspase 8 activation, detailed overview); Homo sapiens [Oberst 2011]
- physiological function (caspase 8 inhibits programmed necrosis by processing CYLD. Suppression of necrotic cell death by caspase 8 requires its catalytic activity but not the autocleavage essential for apoptosis. CYLD is cleaved by caspase 8 to promote survival); Mus musculus [O'Donnell 2011]
- physiological function (caspase 8 inhibits programmed necrosis by processing CYLD. Suppression of necrotic cell death by caspase 8 requires its catalytic activity but not the autocleavage essential for apoptosis. CYLD is cleaved by caspase 8 to promote survival. TNF-treated caspase-8-sufficient Jurkat T cells dying by apoptosis but remain unchanged in the caspase-8-deficient cells dying by necrosis); Homo sapiens [O'Donnell 2011]
- physiological function (caspase 8 is a key molecule of apoptosis in hepatocellular carcinoma. Methylation of caspase 8 and positive expression of its gene product is significantly correlated with high apoptotic indices); Homo sapiens [Cho 2010]
- physiological function (caspase 8 is an initiator caspase for caspase 3 during H2O2-induced apoptosis); Homo sapiens [Wu 2011]
- physiological function (caspase-10 negatively regulates caspase-8-mediated cell death. Caspase-10 reduces death-inducing signaling complex DISC association and activation of caspase-8. Caspase-10 does not compete with caspase-8 for binding to adaptor protein FADD. Caspase-8 is required upstream of both regulator cFLIP and caspase-10 and DISC formation critically depends on the scaffold function of caspase-8. Caspase-10 rewires DISC signaling to NF-kappaB activation/cell survival and the catalytic activity of caspase-10, and caspase-8, is redundant in gene induction); Homo sapiens [Horn 2017]
- physiological function (caspase-8 activity has an essential role in CD95/Fas-mediated MAPK activation. Stimulation of CD95/Fas/APO-1 results in the induction of both apoptotic and non-apoptotic signaling pathways. CD95 DISC-induced caspase-8 activity is important for the initiation of ERK1/2 and p38 MAPK activation, caspase-8 activation mechanism, overview. The long c-FLIP isoform, c-FLIPL, and the short c-FLIP isoform, c-FLIPR, inhibit MAPK induction by blocking caspase-8 processing at the DISC. Caspase-8 activity is also essential to MAPK activation in response to anti-APO-1 stimulation); Homo sapiens [Kober 2011]
- physiological function (caspase-8 acts as a molecular rheostat to limit RIPK1- and MyD88-mediated dendritic cell activation); Mus musculus [Cuda 2014]
- physiological function (caspase-8 and caspase-7 sequentially mediate proteolytic activation of acid sphingomyelinase in TNF-R1 receptosomes. TNF-induced A-SMase activation strictly depends on functional caspase-8 and caspase-7 expression); Homo sapiens [Edelmann 2011]
- physiological function (caspase-8 cleavage of the interleukin-21, IL-21, receptor is a negative feedback regulation of IL-21 signaling. Caspase-3 and the BH3 interacting domain death agonist, Bid, are cleaved by CASP8 as part of the apoptotic pathway); Homo sapiens [Akagi 2011]
- physiological function (caspase-8 is involved in the presenilin1/gamma-secretase-dependent cleavage of amyloid precursor protein after the induction of apoptosis); Homo sapiens [Chae 2010]
- physiological function (caspase-8 is not essential in goniothalamin-induced apoptosis); Homo sapiens [Chan 2010]
- physiological function (caspase-8 of fish may play an essential role in ammonia induced apoptosis. Caspase-8 transcripts are detected in liver after exposure to ammonia. Caspase-8 cleaved fragment is detected and significant alteration of procaspase-8 level is found with the same ammonia treatment condition. Remarkable changes of immunopositive staining are observed after ammonia treatment); Megalobrama amblycephala [Sun 2015]
- physiological function (caspase-8, the initiator of extrinsically-triggered apoptosis, also has important functions in cellular activation and differentiation downstream of a variety of cell surface receptors. The heterodimer of caspase-8 with the long isoform of cellular FLIP, FLIPL, fulfills these pro-survival functions of caspase-8. Caspase-8 has important functions in survival and development, caspase-8 activation not only triggers apoptosis but is also essential for embryonic development. Tissue specific knockout of caspase-8 revealed an essential role for this caspase in the development of a variety of tissues,most notably the endothelial cells of the heart and vascular system, lymphocytes and monocytes. Caspase-8 in programmed necrosis, detailed overview); Mus musculus [van Raam 2012]
- physiological function (caspase-8, the initiator of extrinsically-triggered apoptosis, also has important functions in cellular activation and differentiation downstream of a variety of cell surface receptors. The heterodimer of caspase-8 with the long isoform of cellular FLIP, FLIPL, fulfills these pro-survival functions of caspase-8. Caspase-8 has important functions in survival and development. Caspase-8 in programmed necrosis, detailed overview); Homo sapiens [van Raam 2012]
- physiological function (caspase-8-dependent apoptosis is demonstrated by cleavage of caspase-8 after recombinant eosinophil cationic protein treatment); Homo sapiens [Chang 2010a]
- physiological function (cell death is associated with caspase-8 activation); Homo sapiens [Cagnol 2010]

References:
[Garcia-Calvo 1998] Garcia-Calvo, M.; Peterson, E.P.; Leiting, B.; Ruel, R.; Nicholson, D.W.; Thornberry, N.A. Inhibition of human caspases by peptide-based and macromolecular inhibitors (1998), J. Biol. Chem., 273, 32608-32613.
[Garcia-Calvo 1999] Garcia-Calvo, M.; Peterson, E.P.; Rasper, D.M.; Vaillancourt, J.P.; Zamboni, R.; Nicholson, D.W.; Thornberry, N.A. Purification and catalytic properties of human caspase family members (1999), Cell Death Differ., 6, 362-369.
[Blanchard 2000] Blanchard, H.; Donepudi, M.; Tschopp, M.; Kodandapani, L.; Wu, J.C.; Grutter, M.G. Caspase-8 specificity probed at subsite S(4): crystal structure of the caspase-8-Z-DEVD-CHO complex (2000), J. Mol. Biol., 302, 9-16.
[Watt 1999] Watt, W.; Koeplinger, K.A.; Mildner, A.M.; Heinrikson, R.L.; Tomasselli, A.G.; Watenpaugh, K.D. The atomic-resolution structure of human caspase-8, a key activator of apoptosis (1999), Structure Fold. Des., 7, 1135-1143.
[Xu 2001] Xu, G.; Cirilli, M.; Huang, Y.; Rich, R.L.; Myszka, D.G.; Wu, H. Covalent inhibition revealed by the crystal structure of the caspase-8/p35 complex (2001), Nature, 410, 494-497.
[Boatright 2004] Boatright, K.M.; Deis, C.; Denault, J.B.; Sutherlin, D.P.; Salvesen, G.S. Activiation of caspases-8 and -10 by FLIP L (2004), Biochem. J., 382, 651-657.
[Afshar 2006] Afshar, G.; Jelluma, N.; Yang, X.; Basila, D.; Arvold, N.D.; Karlsson, A.; Yount, G.L.; Dansen, T.B.; Koller, E.; Haas-Kogan, D.A. Radiation-induced caspase-8 mediates p53-independent apoptosis in glioma cells (2006), Cancer Res., 66, 4223-4232.
[Zhu 2006] Zhu, J.; Liu, M.; Kennedy, R.H.; Liu, S.J. TNF-alpha-induced impairment of mitochondrial integrity and apoptosis mediated by caspase-8 in adult ventricular myocytes (2006), Cytokine, 34, 96-105.
[Su 2006] Su, C.L.; Huang, L.L.; Huang, L.M.; Lee, J.C.; Lin, C.N.; Won, S.J. Caspase-8 acts as a key upstream executor of mitochondria during justicidin A-induced apoptosis in human hepatoma cells (2006), FEBS Lett., 580, 3185-3191.
[Dohrman 2005] Dohrman, A.; Kataoka, T.; Cuenin, S.; Russell, J.Q.; Tschopp, J.; Budd, R.C. Cellular FLIP (long form) regulates CD8+ T cell activation through caspase-8-dependent NF-kappa B activation (2005), J. Immunol., 174, 5270-5278.
[Silva 2005] Silva, E.M.; Guillermo, L.V.; Ribeiro-Gomes, F.L.; De Meis, J.; Pereira, R.M.; Wu, Z.; Calegari-Silva, T.C.; Seabra, S.H.; Lopes, U.G.; Siegel, R.M.; Dosreis, G.A.; Lopes, M.F. Caspase-8 activity prevents type 2 cytokine responses and is required for protective T cell-mediated immunity against Trypanosoma cruzi infection (2005), J. Immunol., 174, 6314-6321.
[Abe 2009] Abe, A.; Yamada, H. Harmol induces apoptosis by caspase-8 activation independently on Fas/Fas ligand interaction in human lung carcinoma H596 cells (2009), Anticancer Drugs, 20, 373-381.
[Calafat 2009] Calafat, M.; Larocca, L.; Roca, V.; Hauk, V.; Pregi, N.; Nesse, A.; Perez Leiros, C. Vasoactive intestinal peptide inhibits tumor necrosis factor-alpha-induced apoptotic events in acinar cells from non-obese diabetic mice submandibular glands (2009), Arthritis Res. Ther., 11, R53.
[Artwohl 2009] Artwohl, M.; Lindenmair, A.; Roden, M.; Waldhaeusl, W.K.; Freudenthaler, A.; Klosner, G.; Ilhan, A.; Luger, A.; Baumgartner-Parzer, S.M. Fatty acids induce apoptosis in human smooth muscle cells depending on chain length, saturation, and duration of exposure (2009), Atherosclerosis, 202, 351-362.
[Beurel 2009] Beurel, E.; Blivet-Van Eggelpoel, M.J.; Kornprobst, M.; Moritz, S.; Delelo, R.; Paye, F.; Housset, C.; Desbois-Mouthon, C. Glycogen synthase kinase-3 inhibitors augment TRAIL-induced apoptotic death in human hepatoma cells (2009), Biochem. Pharmacol., 77, 54-65.
[Inoue 2009] Inoue, S.; Browne, G.; Melino, G.; Cohen, G.M. Ordering of caspases in cells undergoing apoptosis by the intrinsic pathway (2009), Cell Death Differ., 16, 1053-1061.
[Jen 2009] Jen, C.Y.; Lin, C.Y.; Leu, S.F.; Huang, B.M. Cordycepin induced MA-10 mouse Leydig tumor cell apoptosis through caspase-9 pathway (2009), Evid. Based. Complement Alternat. Med., 2009, 1-10.
[Jin 2009] Jin, D.; Ojcius, D.M.; Sun, D.; Dong, H.; Luo, Y.; Mao, Y.; Yan, J. Leptospira interrogans induces apoptosis in macrophages via caspase-8- and caspase-3-dependent pathways (2009), Infect. Immun., 77, 799-809.
[Cardenas 2009] Cardenas, M.G.; Zotta, E.; Marder, M.; Roguin, L.P. In vitro induction of apoptosis and in vivo effects of a flavone nitroderivative in murine mammary adenocarcinoma cells (2009), Int. J. Cancer, 125, 222-228.
[Anathy 2009] Anathy, V.; Aesif, S.W.; Guala, A.S.; Havermans, M.; Reynaert, N.L.; Ho, Y.S.; Budd, R.C.; Janssen-Heininger, Y.M. Redox amplification of apoptosis by caspase-dependent cleavage of glutaredoxin 1 and S-glutathionylation of Fas (2009), J. Cell Biol., 184, 241-252.
[Alam 2009] Alam, M.M.; Mohammad, A.A.; Shuaib, U.; Wang, C.; Ghani, U.; Schwindt, B.; Todd, K.G.; Shuaib, A. Homocysteine reduces endothelial progenitor cells in stroke patients through apoptosis (2009), J. Cereb. Blood Flow Metab., 29, 157-165.
[Delloye-Bourgeois 2009] Delloye-Bourgeois, C.; Brambilla, E.; Coissieux, M.M.; Guenebeaud, C.; Pedeux, R.; Firlej, V.; Cabon, F.; Brambilla, C.; Mehlen, P.; Bernet, A. Interference with netrin-1 and tumor cell death in non-small cell lung cancer (2009), J. Natl. Cancer Inst., 101, 237-247.
[Heo 2009] Heo, S.K.; Yun, H.J.; Park, W.H.; Park, S.D. Rhein inhibits TNF-alpha-induced human aortic smooth muscle cell proliferation via mitochondrial-dependent apoptosis (2009), J. Vasc. Res., 46, 375-386.
[Chen 2009d] Chen, Y.W.; Lin, G.J.; Chia, W.T.; Lin, C.K.; Chuang, Y.P.; Sytwu, H.K. Triptolide exerts anti-tumor effect on oral cancer and KB cells in vitro and in vivo (2009), Oral Oncol., 45, 562-568.
[Chauhan 2010] Chauhan, D.; Singh, A.V.; Ciccarelli, B.; Richardson, P.G.; Palladino, M.A.; Anderson, K.C. Combination of novel proteasome inhibitor NPI-0052 and lenalidomide trigger in vitro and in vivo synergistic cytotoxicity in multiple myeloma (2010), Blood, 115, 834-845.
[Chang 2010a] Chang, K.C.; Lo, C.W.; Fan, T.C.; Chang, M.D.; Shu, C.W.; Chang, C.H.; Chung, C.T.; Fang, S.L.; Chao, C.C.; Tsai, J.J.; Lai, Y.K. TNF-alpha mediates eosinophil cationic protein-induced apoptosis in BEAS-2B cells (2010), BMC Cell Biol., 11, 6-6.
[Bidle 2010] Bidle, K.A.; Haramaty, L.; Baggett, N.; Nannen, J.; Bidle, K.D. Tantalizing evidence for caspase-like protein expression and activity in the cellular stress response of Archaea (2010), Environ. Microbiol., 12, 1161-1172.
[Cagnol 2010] Cagnol, S.; Chambard, J.C. ERK and cell death: mechanisms of ERK-induced cell death--apoptosis, autophagy and senescence (2010), FEBS J., 277, 2-21.
[Bai 2010b] Bai, X.; Kim, S.H.; Azam, T.; McGibney, M.T.; Huang, H.; Dinarello, C.A.; Chan, E.D. IL-32 is a host protective cytokine against Mycobacterium tuberculosis in differentiated THP-1 human macrophages (2010), J. Immunol., 184, 3830-3840.
[Al-Dhaheri 2010] Al-Dhaheri, R.S.; Douglas, L.J. Apoptosis in Candida biofilms exposed to amphotericin B (2010), J. Med. Microbiol., 59, 149-157.
[Chae 2010] Chae, S.S.; Yoo, C.B.; Jo, C.; Yun, S.M.; Jo, S.A.; Koh, Y.H. Caspases-2 and -8 are involved in the presenilin1/gamma-secretase-dependent cleavage of amyloid precursor protein after the induction of apoptosis (2010), J. Neurosci. Res., 88, 1926-1933.
[Calenic 2010] Calenic, B.; Yaegaki, K.; Murata, T.; Imai, T.; Aoyama, I.; Sato, T.; Ii, H. Oral malodorous compound triggers mitochondrial-dependent apoptosis and causes genomic DNA damage in human gingival epithelial cells (2010), J. Periodontal Res., 45, 31-37.
[Barca 2010] Barca, O.; Carneiro, C.; Costoya, J.A.; Senaris, R.M.; Arce, V.M. Resistance of neonatal primary astrocytes against Fas-induced apoptosis depends on silencing of caspase 8 (2010), Neurosci. Lett., 479, 206-210.
[Cho 2010] Cho, S.; Lee, J.H.; Cho, S.B.; Yoon, K.W.; Park, S.Y.; Lee, W.S.; Park, C.H.; Joo, Y.E.; Kim, H.S.; Choi, S.K.; Rew, J.S. Epigenetic methylation and expression of caspase 8 and survivin in hepatocellular carcinoma (2010), Pathol. Int., 60, 203-211.
[Chen 2010b] Chen, S.C.; Chen, C.H.; Tioh, Y.L.; Zhong, P.Y.; Lin, Y.S.; Chye, S.M. Para-phenylenediamine induced DNA damage and apoptosis through oxidative stress and enhanced caspase-8 and -9 activities in Mardin-Darby canine kidney cells (2010), Toxicol. In Vitro, 24, 1197-1202.
[Chan 2010] Chan, K.M.; Rajab, N.F.; Siegel, D.; Din, L.B.; Ross, D.; Inayat-Hussain, S.H. Goniothalamin induces coronary artery smooth muscle cells apoptosis: the p53-dependent caspase-2 activation pathway (2010), Toxicol. Sci., 116, 533-548.
[Pop 2011] Pop, C.; Oberst, A.; Drag, M.; Van Raam, B.J.; Riedl, S.J.; Green, D.R.; Salvesen, G.S. FLIP(L) induces caspase 8 activity in the absence of interdomain caspase 8 cleavage and alters substrate specificity (2011), Biochem. J., 433, 447-457.
[Wang 2010] Wang, Z.; Watt, W.; Brooks, N.A.; Harris, M.S.; Urban, J.; Boatman, D.; McMillan, M.; Kahn, M.; Heinrikson, R.L.; Finzel, B.C.; Wittwer, A.J.; Blinn, J.; Kamtekar, S.; Tomasselli, A.G. Kinetic and structural characterization of caspase-3 and caspase-8 inhibition by a novel class of irreversible inhibitors (2010), Biochim. Biophys. Acta, 1804, 1817-1831.
[Kantari 2011] Kantari, C.; Walczak, H. Caspase-8 and Bid: caught in the act between death receptors and mitochondria (2011), Biochim. Biophys. Acta, 1813, 558-563.
[van Raam 2012] van Raam, B.J.; Salvesen, G.S. Proliferative versus apoptotic functions of caspase-8 hetero or homo: the caspase-8 dimer controls cell fate (2012), Biochim. Biophys. Acta, 1824, 113-122.
[Kober 2011] Kober, A.M.; Legewie, S.; Pforr, C.; Fricker, N.; Eils, R.; Krammer, P.H.; Lavrik, I.N. Caspase-8 activity has an essential role in CD95/Fas-mediated MAPK activation (2011), Cell Death Dis., 2, e212.
[Wu 2011] Wu, Y.; Wang, D.; Wang, X.; Wang, Y.; Ren, F.; Chang, D.; Chang, Z.; Jia, B. Caspase 3 is activated through caspase 8 instead of caspase 9 during H2O2-induced apoptosis in HeLa cells (2011), Cell. Physiol. Biochem., 27, 539-546.
[Edelmann 2011] Edelmann, B.; Bertsch, U.; Tchikov, V.; Winoto-Morbach, S.; Perrotta, C.; Jakob, M.; Adam-Klages, S.; Kabelitz, D.; Schuetze, S. Caspase-8 and caspase-7 sequentially mediate proteolytic activation of acid sphingomyelinase in TNF-R1 receptosomes (2011), EMBO J., 30, 379-394.
[Guicciardi 2011] Guicciardi, M.E.; Mott, J.L.; Bronk, S.F.; Kurita, S.; Fingas, C.D.; Gores, G.J. Cellular inhibitor of apoptosis 1 (cIAP-1) degradation by caspase 8 during TNF-related apoptosis-inducing ligand (TRAIL)-induced apoptosis (2011), Exp. Cell Res., 317, 107-116.
[Akagi 2011] Akagi, T.; Shimizu, K.; Takahama, S.; Iwasaki, T.; Sakamaki, K.; Endo, Y.; Sawasaki, T. Caspase-8 cleavage of the interleukin-21 (IL-21) receptor is a negative feedback regulator of IL-21 signaling (2011), FEBS Lett., 585, 1835-1840.
[Zhao 2010] Zhao, Y.; Sui, X.; Ren, H. From procaspase-8 to caspase-8: revisiting structural functions of caspase-8 (2010), J. Cell. Physiol., 225, 316-320.
[O'Donnell 2011] O'Donnell, M.A.; Perez-Jimenez, E.; Oberst, A.; Ng, A.; Massoumi, R.; Xavier, R.; Green, D.R.; Ting, A.T. Caspase 8 inhibits programmed necrosis by processing CYLD (2011), Nat. Cell Biol., 13, 1437-1442.
[Oberst 2011] Oberst, A.; Green, D.R. It cuts both ways: reconciling the dual roles of caspase 8 in cell death and survival (2011), Nat. Rev. Mol. Cell Biol., 12, 757-763.
[Oral 2012] Oral, O.; Oz-Arslan, D.; Itah, Z.; Naghavi, A.; Deveci, R.; Karacali, S.; Gozuacik, D. Cleavage of Atg3 protein by caspase-8 regulates autophagy during receptor-activated cell death (2012), Apoptosis, 17, 810-820.
[Ahmad 2014] Ahmad, K.; Khan, S.; Adil, M.; Saeed, M.; Srivastava, A.K. Structure based molecular inhibition of Caspase-8 for treatment of multi-neurodegenerative diseases using known natural compounds (2014), Bioinformation, 10, 191-195.
[Cuda 2014] Cuda, C.M.; Misharin, A.V.; Gierut, A.K.; Saber, R.; Haines, G.K.; Hutcheson, J.; Hedrick, S.M.; Mohan, C.; Budinger, G.S.; Stehlik, C.; Perlman, H. Caspase-8 acts as a molecular rheostat to limit RIPK1- and MyD88-mediated dendritic cell activation (2014), J. Immunol., 192, 5548-5560.
[Park 2019] Park, H.H. Molecular basis of dimerization of initiator caspase was revealed by crystal structure of caspase-8 pro-domain (2019), Cell Death Differ., 26, 1213-1220 .
[Horn 2017] Horn, S.; Hughes, M.A.; Schilling, R.; Sticht, C.; Tenev, T.; Ploesser, M.; Meier, P.; Sprick, M.R.; MacFarlane, M.; Leverkus, M. Caspase-10 negatively regulates caspase-8-mediated cell death, switching the response to CD95L in favor of NF-kappaB activation and cell survival (2017), Cell Rep., 19, 785-797 .
[Sun 2015] Sun, S.; Ge, X.; Zhu, J.; Zhang, W.; Zhang, Q. Molecular cloning, immunohistochemical localization, characterization and expression analysis of caspase-8 from the blunt snout bream (Megalobrama amblycephala) exposed to ammonia (2015), Fish Shellfish Immunol., 47, 645-654 .